Ivermectin
Onchocerca volvulus, Comparative Toxicogenomics Database, MeSH D007559

Effects on cell and tissue processes:
- Ivermectin results in increased negative regulation of reproductive process, in Genitalia, Female (PMID 28746337)
